# Ephedrine sulfate (USP)
KEGG drug D04018
Also called: Akovaz (TN); Corphedra (TN); Emerphed (TN)

Properties
Formula: (C10H15NO)2. H2SO4
Exact mass: 428.1981
Mol weight: 428.54

Efficacy
Antihypotensive, Bronchodilator, Adrenergic receptor agonist

Targets
ADRA1
ADRA2
ADRB

Pathways of the targets
Calcium signaling pathway (hsa04020)
Neuroactive ligand-receptor interaction (hsa04080)
Adrenergic signaling in cardiomyocytes (hsa04261)
Vascular smooth muscle contraction (hsa04270)
Salivary secretion (hsa04970)

Class
Cardiovascular agent
DG01703  Cardiotonic
DG01702  Phenethylamine cardiotonic
DG01456  Adrenergic receptor agonist
Respiratory system agent
DG03282  Ephedrine-containing preparation

Classification
Anatomical Therapeutic Chemical (ATC) classification > C CARDIOVASCULAR SYSTEM > C01 CARDIAC THERAPY > C01C CARDIAC STIMULANTS EXCL. CARDIAC GLYCOSIDES > C01CA Adrenergic and dopaminergic agents > C01CA26 Ephedrine
Anatomical Therapeutic Chemical (ATC) classification > R RESPIRATORY SYSTEM > R01 NASAL PREPARATIONS > R01A DECONGESTANTS AND OTHER NASAL PREPARATIONS FOR TOPICAL USE > R01AA Sympathomimetics, plain > R01AA03 Ephedrine
Anatomical Therapeutic Chemical (ATC) classification > R RESPIRATORY SYSTEM > R01 NASAL PREPARATIONS > R01A DECONGESTANTS AND OTHER NASAL PREPARATIONS FOR TOPICAL USE > R01AB Sympathomimetics, combinations excl. corticosteroids > R01AB05 Ephedrine
Anatomical Therapeutic Chemical (ATC) classification > R RESPIRATORY SYSTEM > R03 DRUGS FOR OBSTRUCTIVE AIRWAY DISEASES > R03C ADRENERGICS FOR SYSTEMIC USE > R03CA Alpha- and beta-adrenoreceptor agonists > R03CA02 Ephedrine
Anatomical Therapeutic Chemical (ATC) classification > S SENSORY ORGANS > S01 OPHTHALMOLOGICALS > S01F MYDRIATICS AND CYCLOPLEGICS > S01FB Sympathomimetics excl. antiglaucoma preparations > S01FB02 Ephedrine
Drug groups > Cardiovascular agent > DG01703  Cardiotonic > DG01702  Phenethylamine cardiotonic > DG00227  Ephedrine
Drug groups > Cardiovascular agent > DG01456  Adrenergic receptor agonist > DG00227  Ephedrine
Drug groups > Respiratory system agent > DG03282  Ephedrine-containing preparation > DG00227  Ephedrine
Target-based classification of drugs > G Protein-coupled receptors > Rhodopsin family > Adrenaline > ADRA1
Target-based classification of drugs > G Protein-coupled receptors > Rhodopsin family > Adrenaline > ADRA2
Target-based classification of drugs > G Protein-coupled receptors > Rhodopsin family > Adrenaline > ADRB
Rx-to-OTC switch list in the USA [br08315.html]

Comment
Phenethylamine derivative
ATC code: C01CA26 R01AA03 R01AB05 R03CA02 S01FB02
Chemical structure group: DG00227
Product (DG00227): D01386<JP> D04018<US>

Cross-references
CAS: 134-72-5
PubChem: 47205991
LigandBox: D04018
J-GLOBAL: J244.279E
